MNXR178359: RXN-9813.c

Reaction: (indol-3-yl)acetate (MNXM383) + CoA (MNXM727276) = IAA-CoA (MNXM527292) + H2O (WATER)
Not balanced or not checked.
Compounds:
- (indol-3-yl)acetate (MNXM383; chebi:30854), C10H8NO2, charge -1, SMILES O=C([O-])CC1=CNC2=C1C=CC=C2
- CoA (MNXM727276; chebi:57287), C21H32N7O16P3S, charge -4, SMILES CC(C)(COP(=O)([O-])OP(=O)([O-])OC[C@H]1O[C@@H](N2C=NC3=C2N=CN=C3N)[C@H](O)[C@@H]1OP(=O)([O-])[O-])[C@@H](O)C(=O)NCCC(=O)NCCS
- IAA-CoA (MNXM527292; seedM:cpd28734)
- H2O (WATER; mnx:WATER), H2O, charge 0, SMILES [H]O[H]
EC numbers: 3.1.2.-

The same reaction in each source database:
- ModelSEED rxn28502 (RXN-9813.c): H2O + IAA-CoA = CoA + 13 H+ + Indoleacetate
